Increase, Transforming growth factor-beta signaling leads to Increase, Inflammation
Key event relationship 1721, AOP-Wiki
Upstream event: Increase, Transforming growth factor-beta signaling
Downstream event: Increase, Inflammation

Part of:
- Peroxisome proliferator-activated receptors γ inactivation leading to lung fibrosis (AOP 206)